MNXR205448: reaction in the MetaNetX namespace

Reaction: (S)-carnitine + linoelaidyl coenzyme A = O-linoelaidylcarnitine + CoA
Mass and charge balanced.
Compounds:
- (S)-carnitine (MNXM1105736; chebi:11060), C7H15NO3, charge 0, SMILES C[N+](C)(C)C[C@@H](O)CC(=O)[O-]
- linoelaidyl coenzyme A (MNXM1560664; vmhM:lneldccoa), C39H62N7O17P3S, charge -4, SMILES CCCCCC=CCC=CCCCCCCCC(=O)SCCN=C([O-])CCN=C([O-])C(O)C(C)(C)COP(=O)(O)OP(=O)(O)OCC1OC(N2C=NC3=C(N)N=CN=C32)C(O)C1OP(=O)([O-])[O-]
- O-linoelaidylcarnitine (MNXM1372513; chebi:72715), C25H45NO4, charge 0, SMILES CCCCC/C=C/C/C=C/CCCCCCCC(=O)OC(CC(=O)[O-])C[N+](C)(C)C
- CoA (MNXM727276; chebi:57287), C21H32N7O16P3S, charge -4, SMILES CC(C)(COP(=O)([O-])OP(=O)([O-])OC[C@H]1O[C@@H](N2C=NC3=C2N=CN=C3N)[C@H](O)[C@@H]1OP(=O)([O-])[O-])[C@@H](O)C(=O)NCCC(=O)NCCS

The same reaction in each source database:
- VMH HMR_2834: Coenzyme A + Linoelaidyl carnitine => L-Carnitine + linoelaidyl coenzyme A
- VMH LNELDCCPT1: L-Carnitine + linoelaidyl coenzyme A => Coenzyme A + Linoelaidyl carnitine
- VMH LNELDCCPT2: Coenzyme A + Linoelaidyl carnitine => L-Carnitine + linoelaidyl coenzyme A
